Oliveira2005 - Genome-scale metabolic network of Lactococcus lactis (iAO358) (BioModels MODEL1507180014): Transport reactions
Organism: Lactococcus lactis
135 reactions.

1. amyY
   amylose [cytoplasm] + H2O [cytoplasm] → alpha-dextrin [extracellular]

2. dexA
   alpha-dextrin [extracellular] → D-glucose [cytoplasm]

3. amyY
   glycogen [cytoplasm] + H2O [cytoplasm] → alpha-dextrin [extracellular]

4. ptnC
   phosphoenolpyruvate [cytoplasm] + GLUCext [extracellular] → D-glucose 6-phosphate [cytoplasm] + pyruvate [cytoplasm]

5. pPYR
   H(+) [cytoplasm] + pyruvate [cytoplasm] ⇌ H(+)ext [extracellular] + PYRext [extracellular]

6. pGLUC
   GLUCext [extracellular] + H(+)ext [extracellular] → D-glucose [cytoplasm] + H(+) [cytoplasm]

7. gntP
   GLCNext [extracellular] + H(+)ext [extracellular] ⇌ D-gluconate [cytoplasm] + H(+) [cytoplasm]

8. lacS
   H(+)ext [extracellular] + LACText [extracellular] ⇌ H(+) [cytoplasm] + lactose [cytoplasm]

9. maeP
   H(+)ext [extracellular] + MALAext [extracellular] ⇌ (S)-malate [cytoplasm] + H(+) [cytoplasm]

10. mleP
   MALAext [extracellular] ⇌ (S)-malate [cytoplasm]

11. malF
   H(+)ext [extracellular] + MALText [extracellular] ⇌ H(+) [cytoplasm] + maltose [cytoplasm]

12. malG
   H(+)ext [extracellular] + MALText [extracellular] ⇌ H(+) [cytoplasm] + maltose [cytoplasm]

13. rbsC
   H(+)ext [extracellular] + RIBext [extracellular] ⇌ D-ribose [cytoplasm] + H(+) [cytoplasm]

14. rbsD
   H(+)ext [extracellular] + RIBext [extracellular] ⇌ D-ribose [cytoplasm] + H(+) [cytoplasm]

15. uxuT
   GLNText [extracellular] + H(+)ext [extracellular] ⇌ D-glucoronate [cytoplasm] + H(+) [cytoplasm]

16. xylT
   H(+)ext [extracellular] + XYLext [extracellular] ⇌ D-xylose [cytoplasm] + H(+) [cytoplasm]

17. xynT
   H(+)ext [extracellular] + XYLext [extracellular] ⇌ D-xylose [cytoplasm] + H(+) [cytoplasm]

18. xynT
   H(+)ext [extracellular] + XYLANext [extracellular] ⇌ 1,4-beta-D-xylan [cytoplasm] + H(+) [cytoplasm]

19. pGALC
   GALCext [extracellular] + H(+)ext [extracellular] ⇌ D-galactose [cytoplasm] + H(+) [cytoplasm]

20. pSUCR
   H(+)ext [extracellular] + SUCRext [extracellular] ⇌ H(+) [cytoplasm] + sucrose [cytoplasm]

21. brnQ
   H(+)ext [extracellular] + LEUext [extracellular] ⇌ H(+) [cytoplasm] + L-leucine [cytoplasm]

22. brnQ
   H(+)ext [extracellular] + ILEext [extracellular] ⇌ H(+) [cytoplasm] + L-isoleucine [cytoplasm]

23. brnQ
   H(+)ext [extracellular] + VALext [extracellular] ⇌ H(+) [cytoplasm] + L-valine [cytoplasm]

24. pALA
   ALAext [extracellular] + H(+)ext [extracellular] ⇌ H(+) [cytoplasm] + L-alanine [cytoplasm]

25. pGLY
   GLYext [extracellular] + H(+)ext [extracellular] ⇌ glycine [cytoplasm] + H(+) [cytoplasm]

26. pSER
   H(+)ext [extracellular] + SERext [extracellular] ⇌ H(+) [cytoplasm] + L-serine [cytoplasm]

27. pTHR
   H(+)ext [extracellular] + THRext [extracellular] ⇌ H(+) [cytoplasm] + L-threonine [cytoplasm]

28. lysP
   H(+)ext [extracellular] + LYSext [extracellular] ⇌ H(+) [cytoplasm] + L-lysine [cytoplasm]

29. lysQ
   H(+)ext [extracellular] + LYSext [extracellular] ⇌ H(+) [cytoplasm] + L-lysine [cytoplasm]

30. pPHE
   H(+)ext [extracellular] + PHEext [extracellular] ⇌ H(+) [cytoplasm] + L-phenylalanine [cytoplasm]

31. pTYR
   H(+)ext [extracellular] + TYRext [extracellular] ⇌ H(+) [cytoplasm] + L-tyrosine [cytoplasm]

32. pTRP
   H(+)ext [extracellular] + TRPext [extracellular] ⇌ H(+) [cytoplasm] + L-tryptophan [cytoplasm]

33. pHIS
   H(+)ext [extracellular] + HISext [extracellular] ⇌ H(+) [cytoplasm] + L-histidine [cytoplasm]

34. pCYS
   CYSext [extracellular] + H(+)ext [extracellular] ⇌ H(+) [cytoplasm] + L-cysteine [cytoplasm]

35. pMET
   H(+)ext [extracellular] + METext [extracellular] ⇌ H(+) [cytoplasm] + L-methionine [cytoplasm]

36. pASP
   ASPext [extracellular] + H(+)ext [extracellular] ⇌ H(+) [cytoplasm] + L-aspartate [cytoplasm]

37. pASN
   ASNext [extracellular] + H(+)ext [extracellular] ⇌ H(+) [cytoplasm] + L-asparagine [cytoplasm]

38. dtpT
   DPEPext [extracellular] + H(+)ext [extracellular] → dipeptide [cytoplasm] + H(+) [cytoplasm]

39. dtpT
   H(+)ext [extracellular] + TPEPext [extracellular] → H(+) [cytoplasm] + tripeptide [cytoplasm]

40. pbuX
   H(+)ext [extracellular] + XANext [extracellular] ⇌ H(+) [cytoplasm] + xanthine [cytoplasm]

41. pyrP
   H(+)ext [extracellular] + URAext [extracellular] ⇌ H(+) [cytoplasm] + uracil [cytoplasm]

42. pCYST
   CYSText [extracellular] + H(+)ext [extracellular] ⇌ cytosine [cytoplasm] + H(+) [cytoplasm]

43. pADE
   ADEext [extracellular] + H(+)ext [extracellular] ⇌ adenine [cytoplasm] + H(+) [cytoplasm]

44. pGNN
   GNNext [extracellular] + H(+)ext [extracellular] ⇌ guanine [cytoplasm] + H(+) [cytoplasm]

45. pHYXN
   H(+)ext [extracellular] + HYXNext [extracellular] ⇌ H(+) [cytoplasm] + hypoxanthine [cytoplasm]

46. pTHI
   H(+)ext [extracellular] + THIext [extracellular] → H(+) [cytoplasm] + thiamin [cytoplasm]

47. pRIBF
   H(+)ext [extracellular] + RIBFext [extracellular] → H(+) [cytoplasm] + riboflavin [cytoplasm]

48. pPAN
   H(+)ext [extracellular] + PANext [extracellular] → H(+) [cytoplasm] + pantothenate [cytoplasm]

49. pFOL
   FOLext [extracellular] + H(+)ext [extracellular] → folate [cytoplasm] + H(+) [cytoplasm]

50. pNICO
   H(+)ext [extracellular] + NICOext [extracellular] → H(+) [cytoplasm] + nicotinamide [cytoplasm]

51. pBIOT
   BIOText [extracellular] + H(+)ext [extracellular] → biotin [cytoplasm] + H(+) [cytoplasm]

52. pPYRO
   H(+)ext [extracellular] + PYROext [extracellular] → H(+) [cytoplasm] + pyrodal [cytoplasm]

53. pLCTT
   H(+) [cytoplasm] + (S)-lactate [cytoplasm] ⇌ H(+)ext [extracellular] + LCTText [extracellular]

54. pACET
   acetate [cytoplasm] + H(+) [cytoplasm] ⇌ ACEText [extracellular] + H(+)ext [extracellular]

55. nah
   H(+) [cytoplasm] + Na(+)ext [extracellular] ⇌ Na(+) [cytoplasm] + H(+)ext [extracellular]

56. pstC
   H(+)ext [extracellular] + Piext [extracellular] → H(+) [cytoplasm] + phosphate [cytoplasm]

57. pstC
   H(+)ext [extracellular] + PPiext [extracellular] → diphosphate [cytoplasm] + H(+) [cytoplasm]

58. ptnD
   phosphoenolpyruvate [cytoplasm] + GLUCext [extracellular] → D-glucose 6-phosphate [cytoplasm] + pyruvate [cytoplasm]

59. ptnAB
   phosphoenolpyruvate [cytoplasm] + GLUCext [extracellular] → D-glucose 6-phosphate [cytoplasm] + pyruvate [cytoplasm]

60. mtlA
   phosphoenolpyruvate [cytoplasm] + GLUCext [extracellular] → D-glucose 6-phosphate [cytoplasm] + pyruvate [cytoplasm]

61. mtlF
   phosphoenolpyruvate [cytoplasm] + GLUCext [extracellular] → D-glucose 6-phosphate [cytoplasm] + pyruvate [cytoplasm]

62. fruA
   phosphoenolpyruvate [cytoplasm] + FRUText [extracellular] → D-fructose 1-phosphate [cytoplasm] + pyruvate [cytoplasm]

63. ptnC
   phosphoenolpyruvate [cytoplasm] + MANNext [extracellular] → D-mannose 6-phosphate [cytoplasm] + pyruvate [cytoplasm]

64. ptnD
   phosphoenolpyruvate [cytoplasm] + MANNext [extracellular] → D-mannose 6-phosphate [cytoplasm] + pyruvate [cytoplasm]

65. ptnAB
   phosphoenolpyruvate [cytoplasm] + MANNext [extracellular] → D-mannose 6-phosphate [cytoplasm] + pyruvate [cytoplasm]

66. yleD
   phosphoenolpyruvate [cytoplasm] + SUCRext [extracellular] → pyruvate [cytoplasm] + sucrose 6-phosphate [cytoplasm]

67. yleD
   phosphoenolpyruvate [cytoplasm] + TRHLext [extracellular] → pyruvate [cytoplasm] + trehalose 6-phosphate [cytoplasm]

68. ptbA
   phosphoenolpyruvate [cytoplasm] + SALCext [extracellular] → pyruvate [cytoplasm] + salicin 6-phosphate [cytoplasm]

69. ptbA
   phosphoenolpyruvate [cytoplasm] + ARBText [extracellular] → arbutin 6-phosphate [cytoplasm] + pyruvate [cytoplasm]

70. mtlA
   phosphoenolpyruvate [cytoplasm] + MNTLext [extracellular] → D-mannitol 1-phosphate [cytoplasm] + pyruvate [cytoplasm]

71. mtlF
   phosphoenolpyruvate [cytoplasm] + MNTLext [extracellular] → D-mannitol 1-phosphate [cytoplasm] + pyruvate [cytoplasm]

72. ptnC
   phosphoenolpyruvate [cytoplasm] + GLUMext [extracellular] → D-glucosamine 6-phosphate [cytoplasm] + pyruvate [cytoplasm]

73. ptnD
   phosphoenolpyruvate [cytoplasm] + GLUMext [extracellular] → D-glucosamine 6-phosphate [cytoplasm] + pyruvate [cytoplasm]

74. ptnAB
   phosphoenolpyruvate [cytoplasm] + GLUMext [extracellular] → D-glucosamine 6-phosphate [cytoplasm] + pyruvate [cytoplasm]

75. ptnC
   phosphoenolpyruvate [cytoplasm] + FRUText [extracellular] → D-fructose 1-phosphate [cytoplasm] + pyruvate [cytoplasm]

76. ptnD
   phosphoenolpyruvate [cytoplasm] + FRUText [extracellular] → D-fructose 1-phosphate [cytoplasm] + pyruvate [cytoplasm]

77. ptnAB
   phosphoenolpyruvate [cytoplasm] + FRUText [extracellular] → D-fructose 1-phosphate [cytoplasm] + pyruvate [cytoplasm]

78. celB
   phosphoenolpyruvate [cytoplasm] + CELBext [extracellular] → cellobiose 6-phoshate [cytoplasm] + pyruvate [cytoplasm]

79. ptcB
   phosphoenolpyruvate [cytoplasm] + CELBext [extracellular] → cellobiose 6-phoshate [cytoplasm] + pyruvate [cytoplasm]

80. ptcA
   phosphoenolpyruvate [cytoplasm] + CELBext [extracellular] → cellobiose 6-phoshate [cytoplasm] + pyruvate [cytoplasm]

81. ptcC
   phosphoenolpyruvate [cytoplasm] + CELBext [extracellular] → cellobiose 6-phoshate [cytoplasm] + pyruvate [cytoplasm]

82. ptLACT
   phosphoenolpyruvate [cytoplasm] + LACText [extracellular] → lactose 6-phosphate [cytoplasm] + pyruvate [cytoplasm]

83. ptGALC
   phosphoenolpyruvate [cytoplasm] + GALCext [extracellular] → D-galactose 6-phosphate [cytoplasm] + pyruvate [cytoplasm]

84. ptMALT
   phosphoenolpyruvate [cytoplasm] + MALText [extracellular] → maltose 6-phosphate [cytoplasm] + pyruvate [cytoplasm]

85. ptnD
   phosphoenolpyruvate [cytoplasm] + GLUMext [extracellular] → D-glucosamine 6-phosphate [cytoplasm] + pyruvate [cytoplasm]

86. ptnAB
   phosphoenolpyruvate [cytoplasm] + GLUMext [extracellular] → D-glucosamine 6-phosphate [cytoplasm] + pyruvate [cytoplasm]

87. ptnC
   phosphoenolpyruvate [cytoplasm] + GLUMext [extracellular] → D-glucosamine 6-phosphate [cytoplasm] + pyruvate [cytoplasm]

88. arcD1
   L-ornithine [cytoplasm] + ARGext [extracellular] → L-arginine [cytoplasm] + ORNext [extracellular]

89. arcD2
   L-ornithine [cytoplasm] + ARGext [extracellular] → L-arginine [cytoplasm] + ORNext [extracellular]

90. busAB
   ATP [cytoplasm] + BEText [extracellular] → ADP [cytoplasm] + betaine [cytoplasm] + phosphate [cytoplasm]

91. choS
   ATP [cytoplasm] + CHOext [extracellular] → ADP [cytoplasm] + choline [cytoplasm] + phosphate [cytoplasm]

92. gadC
   GLUext [extracellular] + 4-aminobutanoate [cytoplasm] → L-glutamate [cytoplasm] + GABAext [extracellular]

93. gltP
   ATP [cytoplasm] + GLUext [extracellular] → ADP [cytoplasm] + L-glutamate [cytoplasm] + phosphate [cytoplasm]

94. gltS
   ATP [cytoplasm] + GLUext [extracellular] → ADP [cytoplasm] + L-glutamate [cytoplasm] + phosphate [cytoplasm]

95. gltS
   ATP [cytoplasm] + ARGext [extracellular] → ADP [cytoplasm] + L-arginine [cytoplasm] + phosphate [cytoplasm]

96. pPRO
   L-proline [cytoplasm] ⇌ PROext [extracellular]

97. dtpP
   ATP [cytoplasm] + DPEPext [extracellular] → ADP [cytoplasm] + dipeptide [cytoplasm] + phosphate [cytoplasm]

98. dtpP
   ATP [cytoplasm] + TPEPext [extracellular] → ADP [cytoplasm] + phosphate [cytoplasm] + tripeptide [cytoplasm]

99. Opp
   ATP [cytoplasm] + OPEPext [extracellular] → ADP [cytoplasm] + oligopeptide [cytoplasm] + phosphate [cytoplasm]

100. potC
   ATP [cytoplasm] + SPRMext [extracellular] → ADP [cytoplasm] + phosphate [cytoplasm] + spermidine [cytoplasm]

101. potB
   ATP [cytoplasm] + SPRMext [extracellular] → ADP [cytoplasm] + phosphate [cytoplasm] + spermidine [cytoplasm]

102. potC
   ATP [cytoplasm] + PUTRext [extracellular] → ADP [cytoplasm] + phosphate [cytoplasm] + putrescine [cytoplasm]

103. potB
   ATP [cytoplasm] + PUTRext [extracellular] → ADP [cytoplasm] + phosphate [cytoplasm] + putrescine [cytoplasm]

104. pC140
   C140ext [extracellular] → myristate [cytoplasm]

105. pC160
   C160ext [extracellular] → palmitate [cytoplasm]

106. pC180
   C180ext [extracellular] → stearate [cytoplasm]

107. glpF1
   GLYCext [extracellular] ⇌ glycerol [cytoplasm]

108. glpF2
   GLYCext [extracellular] ⇌ glycerol [cytoplasm]

109. glpT
   GLYC-3-Pext [extracellular] ⇌ glycerol 3-phosphate [cytoplasm]

110. pFORM
   formate [cytoplasm] ⇌ FORMext [extracellular]

111. pAALD
   acetaldehyde [cytoplasm] ⇌ AALDext [extracellular]

112. pETOH
   ethanol [cytoplasm] ⇌ ETOHext [extracellular]

113. pBDOH
   (R,R)-butane-2,3-diol [cytoplasm] ⇌ BDOHext [extracellular]

114. pDTYL
   diacetyl [cytoplasm] ⇌ DTYLext [extracellular]

115. pACTN
   2-acetoin [cytoplasm] ⇌ ACTNext [extracellular]

116. pALCTT
   2-acetolactate [cytoplasm] ⇌ ALCTText [extracellular]

117. pGABA
   4-aminobutanoate [cytoplasm] → GABAext [extracellular]

118. pMTTL
   methanethiol [cytoplasm] → MTTLext [extracellular]

119. pMTAL
   methional [cytoplasm] → MTALext [extracellular]

120. p3MOB
   3-methyl-2-oxobutanoate [cytoplasm] → 3MOBext [extracellular]

121. p3MOP
   3-methyl-2-oxopentanoate [cytoplasm] → 3MOPext [extracellular]

122. p4MOP
   4-methyl-2-oxopentanoate [cytoplasm] → 4MOPext [extracellular]

123. pHPL
   4-hydroxyphenyllactate [cytoplasm] → HPLext [extracellular]

124. pHPA
   4-hydroxyphenylacetate [cytoplasm] → HPAext [extracellular]

125. pPLCT
   phenyllactate [cytoplasm] → PLCText [extracellular]

126. pPACT
   phenylacetate [cytoplasm] → PACText [extracellular]

127. pI3A
   indol-3-acetate [cytoplasm] → I3Aext [extracellular]

128. pI3L
   indol-3-lactate [cytoplasm] → I3Lext [extracellular]

129. pI3CA
   indol-3-carboxaldehyde [cytoplasm] → I3CAext [extracellular]

130. yafB
   SLFext [extracellular] → sulfate [cytoplasm]

131. amtB
   NH(3)ext [extracellular] ⇌ NH3 [cytoplasm]

132. pCO2
   CO2 [cytoplasm] ⇌ CO(2)ext [extracellular]

133. pO2
   O(2)ext [extracellular] ⇌ O2 [cytoplasm]

134. glnP
   ATP [cytoplasm] + GLNext [extracellular] → ADP [cytoplasm] + L-glutamine [cytoplasm] + phosphate [cytoplasm]

135. pGLN
   L-glutamine [cytoplasm] → GLNext [extracellular]